Automatic matches of the figure's words to Mus musculus gene names (unchecked): Hk, Fas, fa

Caption: Important metabolic pathways in M1 Macs. M1 Macs have increased aerobic glycolysis, the process of converting glucose into lactate. An increased pentose phosphate pathway (PPP) is another characteristic of M1 Macs, which leads to the generation of the inflammatory mediators, nitric oxide (NO) and reactive oxygen species (ROS). M1 Macs have enhanced levels of succinate and citrate because the TCA cycle is partially inhibited. Furthermore, increased citrate leads to enhanced fatty acid synthesis (FAS) in M1 Macs. Reduced levels of electron transport chain (ETC) activity and production of mitochondrial ROS are also known hallmark features of M1 Macs.
Paper: Macrophage Polarization in Atherosclerosis. Sahar Eshghjoo, et al. Genes (Basel). 2022 May;13(5):756. PMC9142092, F3
Pathway figure: Macrophage Polarization in Atherosclerosis
